Curated chemical-gene interactions, Comparative Toxicogenomics Database
Organism: organism not stated

The compound results in decreased expression of:
- COX1 (PMID 18297286)

Interactions in context:
- [the compound co-treated with Arsenic Trioxide] results in increased cleavage of PARP1 protein (PMID 18297286)

Effects on cell and tissue processes:
- Acetylcysteine inhibits the reaction [the compound promotes the reaction [Arsenic Trioxide results in decreased cell population proliferation]], in Cell Line, Tumor (PMID 18297286)
- the compound promotes the reaction [Arsenic Trioxide results in decreased cell population proliferation], in Cell Line, Tumor (PMID 18297286)
- [the compound co-treated with Arsenic Trioxide] results in increased reactive oxygen species metabolic process, in Cell Line, Tumor (PMID 18297286)

Compound: Thiostrepton (MeSH D013883)
